# Ran-binding protein 3 (gene RANBP3, UniProt Q9H6Z4, HMDBP08518, locus 19p13.3); also called RanBP3

Organism: Homo sapiens
Location: Nucleus; Cytoplasm
General function: Involved in intracellular transport
Specific function: Acts as a cofactor for XPO1/CRM1-mediated nuclear export, perhaps as export complex scaffolding protein. Bound to XPO1/CRM1, stabilizes the XPO1/CRM1-cargo interaction. In the absence of Ran-bound GTP prevents binding of XPO1/CRM1 to the nuclear pore complex. Binds to CHC1/RCC1 and increases the guanine nucleotide exchange activity of CHC1/RCC1. Recruits XPO1/CRM1 to CHC1/RCC1 in a Ran-dependent manner
Domains: Ran_BP1 (PF00638)

## Associated metabolites
Guanosine triphosphate; Guanosine diphosphate; Guanosine monophosphate; TGF-beta

## Gene Ontology
Process: establishment of localization; transport; intracellular transport

## References
PMID 14702039, PMID 15489334, PMID 19608861, PMID 18669648, PMID 19690332, PMID 17081983, PMID 18187866, PMID 19413330, PMID 17525332, PMID 17974005, PMID 15057824, PMID 11571268, PMID 11425870, PMID 9637251, PMID 11932251